TREM2 activation and downstream signaling
The Role of APOE and TREM2 in Alzheimer′s Disease—Current Understanding and Perspectives. Cody M. Wolfe, et al. Int J Mol Sci. 2019 Jan;20(1):81. PMC6337314, F2

TREM2 activation and downstream signaling. sTREM2 is generated by ADAM10 or ADAM17 mediated proteolytic cleavage. Ligand-activated TREM2 interacts with immune receptor tyrosine-based activation motifs (ITAMs) on TYROBP, which leads to TYROBP phosphorylation and recruitment of spleen tyrosine kinase (SYK). TYROBP/SYK mediated activation of phosphoinositide 3-kinase (PI3K)—AKT pathway and phosphorylation of LAT (linker for activation of T-cells family member 1), recruits other signaling adaptors including phospholipase Cγ (PLCγ). PLCγ degrades phosphatidylinositol-3,4,5-trisphosphate (PIP3) into inositol trisphosphate (IP3), inducing an efflux of Ca2+. The ability of TREM2 to bind ligands is influenced by genetic variations, some of which are associated with AD, and located adjacent to or within an electrostatically basic patch (light blue).

Automatic matches of the figure's words to Homo sapiens gene names (unchecked): TREM2, ADAM10, ADAM17, LAT, SYK, TYROBP
Automatic matches of the figure's words to Mus musculus gene names (unchecked): Ad, Trem2, Adam10, Adam17, Lat, Syk, Tyrobp
